Fadd: innate immunity interactions
Curated in InnateDB. Organism: Mus musculus.

Atg5 interacts with Fadd (physical association). anti tag coimmunoprecipitation, fibroblast, embryonic fibroblast cell line, PMID 18946037; affinity chromatography technology, PMID 22362782; affinity chromatography technology, PMID 18946037
Complex of 3 interactors (physical association). coimmunoprecipitation, embryonic fibroblast cell line, PMID 17785432
Complex of 3 interactors (physical association). tandem affinity purification, fibroblast, embryonic fibroblast cell line, PMID 18946037
Complex of 4 interactors (physical association). anti bait coimmunoprecipitation, fibroblast, embryonic fibroblast cell line, PMID 27321907
Complex of 4 interactors (physical association). coimmunoprecipitation, fibroblast, PMID 15357952
Fadd interacts with Atg16l1 (physical association). tandem affinity purification, fibroblast, embryonic fibroblast cell line, PMID 18946037; affinity chromatography technology, PMID 18946037
Fadd interacts with Casp8 (physical association). anti bait coimmunoprecipitation, liver, PMID 16469705; tandem affinity purification, fibroblast, embryonic fibroblast cell line, PMID 18946037; affinity chromatography technology, PMID 16469705; affinity chromatography technology, PMID 18946037
Irak1 interacts with Fadd (physical association). coimmunoprecipitation, peritoneal macrophage, peritoneum, PMID 19596990
Irak2 interacts with Fadd (physical association). coimmunoprecipitation, peritoneal macrophage, peritoneum, PMID 19596990
Ripk1 interacts with Fadd (physical association). tandem affinity purification, fibroblast, embryonic fibroblast cell line, PMID 18946037; affinity chromatography technology, PMID 22037414; anti bait coimmunoprecipitation, PMID 21368763; affinity chromatography technology, PMID 18946037
Ripk3 interacts with Fadd (physical association). anti bait coimmunoprecipitation, PMID 21368763; anti bait coimmunoprecipitation, fibroblast, embryonic fibroblast cell line, PMID 27321907